References for The Cyclo-Oligo-(1 6)-beta-D-Glucosamine-based Artificial Anion Channel (COGAAC) Family (TC 1.D.171)
============================================================

Roy, A., T. Saha, M.L. Gening, D.V. Titov, A.G. Gerbst, Y.E. Tsvetkov, N.E. Nifantiev, and P. Talukdar. (2015). Trimodal Control of Ion-Transport Activity on Cyclo-oligo-(1→6)-β-D-glucosamine-Based Artificial Ion-Transport Systems. Chemistry 21: 17445-17452.
Saha, T., A. Roy, M.L. Gening, D.V. Titov, A.G. Gerbst, Y.E. Tsvetkov, N.E. Nifantiev, and P. Talukdar. (2014). Cyclo-oligo-(1 → 6)-β-D-glucosamine based artificial channels for tunable transmembrane ion transport. Chem Commun (Camb) 50: 5514-5516.